Reaction: NADH (MNXM10) + a long-chain fatty aldehyde (MNXM726973) = a long-chain fatty alcohol (MNXM731259) + NAD(+) (MNXM8)
Not balanced or not checked.
Compounds:
- NADH (MNXM10; chebi:57945), C21H27N7O14P2, charge -2, SMILES NC(=O)C1=CN([C@@H]2O[C@H](COP(=O)([O-])OP(=O)([O-])OC[C@H]3O[C@@H](N4C=NC5=C4N=CN=C5N)[C@H](O)[C@@H]3O)[C@@H](O)[C@H]2O)C=CC1
- a long-chain fatty aldehyde (MNXM726973; metacycM:Long-Chain-Aldehydes), C13H25O*, charge 0, SMILES [*]CCCCCCCCCCCCC=O
- a long-chain fatty alcohol (MNXM731259; metacycM:Long-chain-alcohols), C13H27O*, charge 0, SMILES [*]CCCCCCCCCCCCCO
- NAD(+) (MNXM8; chebi:57540), C21H26N7O14P2, charge -1, SMILES NC(=O)C1=CC=C[N+]([C@@H]2O[C@H](COP(=O)([O-])OP(=O)([O-])OC[C@H]3O[C@@H](N4C=NC5=C4N=CN=C5N)[C@H](O)[C@@H]3O)[C@@H](O)[C@H]2O)=C1

The same reaction in each source database:
- MetaCyc: a long-chain fatty aldehyde + NADH + H+ => a long-chain fatty alcohol + NAD+
- ModelSEED: NADH + H+ + Long-Chain-Aldehydes = NAD + Long-chain-alcohols

Names: RXN-13293.c
EC numbers: 1.2.1; 1.2.1.-
Source identifiers: MetaCyc RXN-13293, ModelSEED rxn23550
MetaNetX MNXR118000
